MNXR120186: alcohol-forming fatty acyl-CoA reductase (NADPH)

Reaction: (9Z)-tetradecenoyl-CoA + 2 H(+) + 2 NADPH = 9Z-Tetradecen-1-ol + 2 NADP(+) + CoA
Mass and charge balanced.
Compounds:
- (9Z)-tetradecenoyl-CoA (MNXM1103805; chebi:65060), C35H56N7O17P3S, charge -4, SMILES CCCC/C=C\CCCCCCCC(=O)SCCNC(=O)CCNC(=O)[C@H](O)C(C)(C)COP(=O)([O-])OP(=O)([O-])OC[C@H]1O[C@@H](N2C=NC3=C2N=CN=C3N)[C@H](O)[C@@H]1OP(=O)([O-])[O-]
- H(+) (MNXM1; mnx:PROTON), H, charge 1, SMILES [H+]
- NADPH (MNXM738702; chebi:57783), C21H26N7O17P3, charge -4, SMILES NC(=O)C1=CN([C@@H]2O[C@H](COP(=O)([O-])OP(=O)([O-])OC[C@H]3O[C@@H](N4C=NC5=C4N=CN=C5N)[C@H](OP(=O)([O-])[O-])[C@@H]3O)[C@@H](O)[C@H]2O)C=CC1
- 9Z-Tetradecen-1-ol (MNXM24053; chebi:186022), C14H28O, charge 0, SMILES CCCC/C=C\CCCCCCCCO
- NADP(+) (MNXM5; chebi:58349), C21H25N7O17P3, charge -3, SMILES NC(=O)C1=CC=C[N+]([C@@H]2O[C@H](COP(=O)([O-])OP(=O)([O-])OC[C@H]3O[C@@H](N4C=NC5=C4N=CN=C5N)[C@H](OP(=O)([O-])[O-])[C@@H]3O)[C@@H](O)[C@H]2O)=C1
- CoA (MNXM727276; chebi:57287), C21H32N7O16P3S, charge -4, SMILES CC(C)(COP(=O)([O-])OP(=O)([O-])OC[C@H]1O[C@@H](N2C=NC3=C2N=CN=C3N)[C@H](O)[C@@H]1OP(=O)([O-])[O-])[C@@H](O)C(=O)NCCC(=O)NCCS
EC numbers: 1.2.1.84 (alcohol-forming fatty acyl-CoA reductase (NADPH))

The same reaction in each source database:
- MetaCyc RXN-16553: (9Z)-tetradecenoyl-CoA + 2 NADPH + 2 H+ => (9Z)-tetradecenol + coenzyme A + 2 NADP+
- ModelSEED rxn47197: 2 NADPH + 2 H+ + (9Z)-tetradecenoyl-CoA = 2 NADP + CoA + (9Z)-tetradecenol
